Glycine, serine and threonine metabolism in Kluyveromyces lactis NRRL Y-1140
Subsystem of OptFlux repository model iOD907, a genome-scale metabolic model of Kluyveromyces lactis NRRL Y-1140. It holds 9 reactions and 19 genes.

1. R08557 C3 (Choline+NAD+<=>Betainealdehyde+NADH+H+) (00142), EC 1.1.1.1
   C00003 NAD+ + C00114 Choline <=> C00004 NADH + C00576_Betaine aldehyde_C5H12NO + C00080 H+  (cytoplasmic)
   Genes: ADH1_KLLA0F21010g or ADH2_KLLA0F18260g or ADH3_KLLA0B09064g or ADH4_KLLA0F13530g or ADH4_KLULA_KLLA0C19382g or ADH_KLULA_KLLA0B00451g or SFA1A_KLULA_KLLA0D12342g or SFA1B_KLULA_KLLA0D19929g

2. R08558 C3 (Choline+NADP+<=>Betainealdehyde+NADPH+H+) (00163), EC 1.1.1.1
   C00006 NADP+ + C00114 Choline <=> C00576_Betaine aldehyde_C5H12NO + C00005 NADPH + C00080 H+  (cytoplasmic)
   Genes: ADH1_KLLA0F21010g or ADH2_KLLA0F18260g or ADH3_KLLA0B09064g or ADH4_KLLA0F13530g or ADH4_KLULA_KLLA0C19382g or ADH_KLULA_KLLA0B00451g or SFA1A_KLULA_KLLA0D12342g or SFA1B_KLULA_KLLA0D19929g

3. R06171 C3 (L-Allothreonine<=>Glycine+Acetaldehyde) (00512), EC 4.1.2.5
   C05519 L-Allothreonine <=> C00037 Glycine + C00084 Acetaldehyde  (cytoplasmic)
   Genes: GLY1A_KLULA_KLLA0F16775g or GLY1B_KLULA_KLLA0E23959g

4. R00751 C3 (L-Threonine<=>Glycine+Acetaldehyde) (00510), EC 4.1.2.5
   C00188 L-Threonine <=> C00037 Glycine + C00084 Acetaldehyde  (cytoplasmic)
   Genes: GLY1A_KLULA_KLLA0F16775g or GLY1B_KLULA_KLLA0E23959g

5. R00366 C3 (Glycine+H2O+Oxygen=>Glyoxylate+NH3+Hydrogenperoxide) (00529), EC 1.4.3.19, 1.4.3.3
   C00001 H2O + C00007 Oxygen + C00037 Glycine => C00027_Hydrogen peroxide_H2O2 + C00048 Glyoxylate + C00014 NH3  (cytoplasmic)
   Genes: DAO1A_KLULA_KLLA0A02475g or DAO1B_KLULA_KLLA0D07568g or DAO1C_KLULA_KLLA0A08492g

6. R00220 C3 (L-Serine<=>Pyruvate+NH3) (01071), EC 4.3.1.17, 4.3.1.19
   C00065 L-Serine <=> C00014 NH3 + C00022 Pyruvate  (cytoplasmic)
   Genes: CHA1A_KLULA_KLLA0C00440g or CHA1B_KLULA_KLLA0E01805g or ILV1_KLULA_KLLA0E19779g

7. R03425 C3 (Glycine+Lipoylprotein=>S-Aminomethyldihydrolipoylprotein+CO2) (01068), EC 1.4.4.2
   C02051 Lipoylprotein + C00037 Glycine => C01242 S-Aminomethyldihydrolipoylprotein + C00011 CO2  (cytoplasmic)
   Genes: GCV2_KLULA_KLLA0D12738g

8. R01771 C3 (ATP+L-Homoserine=>ADP+O-Phospho-L-homoserine) (01047), EC 2.7.1.39
   C00263 L-Homoserine + C00002 ATP => C01102 O-Phospho-L-homoserine + C00008 ADP  (cytoplasmic)
   Genes: THR1_KLULA_KLLA0E11551g

9. R01466 C3 (O-Phospho-L-homoserine+H2O=>L-Threonine+Orthophosphate) (01290), EC 4.2.3.1
   C00001 H2O + C01102 O-Phospho-L-homoserine => C00188 L-Threonine + C00009 Orthophosphate  (cytoplasmic)
   Genes: THR4_KLULA_KLLA0C09020g

Genes: ADH1_KLLA0F21010g, ADH2_KLLA0F18260g, ADH3_KLLA0B09064g, ADH4_KLLA0F13530g, ADH4_KLULA_KLLA0C19382g, ADH_KLULA_KLLA0B00451g, SFA1A_KLULA_KLLA0D12342g, SFA1B_KLULA_KLLA0D19929g, GLY1A_KLULA_KLLA0F16775g, GLY1B_KLULA_KLLA0E23959g, DAO1A_KLULA_KLLA0A02475g, DAO1B_KLULA_KLLA0D07568g, DAO1C_KLULA_KLLA0A08492g, THR1_KLULA_KLLA0E11551g, GCV2_KLULA_KLLA0D12738g, CHA1A_KLULA_KLLA0C00440g, CHA1B_KLULA_KLLA0E01805g, ILV1_KLULA_KLLA0E19779g, THR4_KLULA_KLLA0C09020g